Oleanolic Acid
Cricetulus griseus, Comparative Toxicogenomics Database, MeSH D009828

Oleanolic Acid results in decreased activity of protein:
- SLCO1B1 (PMID 38761881)
